microRNA: hsa-miR-4746-3p
Species: Homo sapiens
Database: miRTarBase
Content: experimentally tested microRNA to target interactions; genes are those of the organism named

Weak evidence from HITS-CLIP, PMID 19536157 (1):
ATP1A1

Weak evidence from HITS-CLIP, PMID 21572407 (1):
- COL13A1 (collagen type XIII alpha 1 chain)

Weak evidence from HITS-CLIP, PMID 23313552 (2):
BPNT1, FOLR1

Weak evidence from HITS-CLIP, PMID 23706177 (1):
ZDBF2

Weak evidence from HITS-CLIP, PMID 23824327 (25):
WWTR1, ZNF581, CNNM3, DNAJC10, MICOS10, APOOL, CYP51A1, TFDP2, PRPF6, VCPIP1, INMT, AGO3, PMPCA, HEXA, AKAP5, AAK1, INAVA, ATP1B4, ZSCAN22, KIF1C, SCD5, GGA2, PIP4P2, PPM1D, ZNF556

Weak evidence from PAR-CLIP, PMID 20371350 (1):
- HM13 (histocompatibility minor 13)

Weak evidence from PAR-CLIP, PMID 21572407 (2):
- CLEC7A (C-type lectin domain containing 7A)
- ORC6 (origin recognition complex subunit 6)

Weak evidence from PAR-CLIP, PMID 23446348 (2):
- CCND1 (cyclin D1)
- COPA (coat protein complex I subunit alpha)

Weak evidence from PAR-CLIP, PMID 23592263 (10):
ZNF85 EN1 GABPB1 GPR75 DYRK2 REL PGAM5 TMBIM4 NANOS1 CCDC117

Weak evidence from PAR-CLIP, PMID 24398324 (1):
- SCN2B (sodium voltage-gated channel beta subunit 2)

Weak evidence from PAR-CLIP, PMID 26701625 (9):
GNB1L, POU3F3, CDR2L, MSX1, ELFN2, TSPAN31, MBD3, GMEB2, NPLOC4

Weak evidence from PAR-CLIP, PMID 27292025 (8):
- CARD6 (caspase recruitment domain family member 6)
- GLP2R (glucagon like peptide 2 receptor)
- NDUFB11 (NADH:ubiquinone oxidoreductase subunit B11)
- NOL10 (nucleolar protein 10)
- OR2A4 (olfactory receptor family 2 subfamily A member 4)
- RPL24 (ribosomal protein L24)
- S100A16 (S100 calcium binding protein A16)
- SLC27A4 (solute carrier family 27 member 4)
